Pathway figure: Intracellular Signaling via ERK/MAPK Completes the Pathway for Tubulogenic Fibronectin in MDCK Cells
Paper: Intracellular Signaling via ERK/MAPK Completes the Pathway for Tubulogenic Fibronectin in MDCK Cells. Zhao Liu, et al. Biochem Biophys Res Commun. ;353(3):793-798. PMC1839983, F4

Caption: During tubulogenesis in the MDCK cells, HGF binds to the CMET receptor tyrosine kinase receptor and activates the ERK/MAPK pathway, which leads to transcription and secretion of tubulogenic fibronectin.
